SPR (Homo sapiens): relations recorded in Recon X
These relations were computed from reaction records, so a cited paper may support only one of the underlying steps.

SPR catalyses a step that follows the step catalysed by ACAA2 [PMID 1735445, 1988962, 2355017, 6361812, 7649996, 7775433 and 11 more]; ACACB [PMID 1735445, 1988962, 2355017, 6361812, 7892212, 10677481]; ACAT1 [PMID 676035, 1735445, 1988962, 2355017, 6361812, 7892212]; ACOT2 [PMID 1735445, 1988962, 2355017, 6361812, 7892212, 9153233 and 9 more]; ACOT7 [PMID 1735445, 1988962, 2355017, 6361812, 7892212, 9153233 and 9 more]; ACSL1 [PMID 1735445, 1988962, 2355017, 6361812, 7892212, 9784915 and 3 more]; ACSL3 [PMID 1735445, 1988962, 2355017, 6361812, 7892212, 9784915 and 3 more]; ACSL4 [PMID 1735445, 1988962, 2355017, 6361812, 7892212, 9784915 and 3 more]; ACSL5 [PMID 1735445, 1988962, 2355017, 6361812, 7892212, 9784915 and 3 more]; ADH1A [PMID 1735445, 1988962, 2355017, 6361812, 7892212]; ADH1B [PMID 1735445, 1988962, 2355017, 6361812, 7892212]; ADH1C [PMID 1735445, 1988962, 2355017, 6361812, 7892212]; ADH4 [PMID 1735445, 1988962, 2355017, 6361812, 7892212]; ADH5 [PMID 1735445, 1988962, 2355017, 6361812, 7892212]; ADH6 [PMID 1735445, 1988962, 2355017, 6361812, 7892212]; ADH7 [PMID 1735445, 1988962, 2355017, 6361812, 7892212]; AGPAT4 [PMID 1735445, 1988962, 2355017, 6361812, 7892212, 8132483 and 1 more]; ALAS1 [PMID 1735445, 1988962, 2263504, 2355017, 6361812, 7892212]; ALAS2 [PMID 1735445, 1988962, 2263504, 2355017, 6361812, 7892212]; BCKDHB [PMID 1735445, 1988962, 2355017, 2699399, 6361812, 7892212 and 1 more]; CPT2 [PMID 1528846, 1735445, 1988962, 2355017, 6361812, 7892212 and 1 more]; CRAT [PMID 1735445, 1988962, 2355017, 3759988, 6361812, 7892212 and 1 more]; CS [PMID 1735445, 1988962, 2355017, 6361812, 7892212, 9933076 and 1 more]; ECHS1 [PMID 1735445, 1988962, 2355017, 6361812, 7892212, 8188708 and 1 more]; EGFR [PMID 1735445, 1988962, 2355017, 6361812, 7892212, 8132483 and 1 more].
SPR catalyses a step that follows the step catalysed by ELOVL2 [PMID 1735445, 1988962, 2355017, 6361812, 7892212, 8132483 and 1 more]; ELOVL5 [PMID 1735445, 1988962, 2355017, 6361812, 7892212, 8132483 and 1 more]; ELOVL6 [PMID 1735445, 1988962, 2355017, 6361812, 7892212, 8132483 and 1 more]; ENPP1 [PMID 1121274, 1679347, 1735445, 1988962, 2355017, 3194209 and 4 more]; ENTPD1 [PMID 1735445, 1988962, 2355017, 6361812, 7592562, 7892212 and 4 more]; ENTPD3 [PMID 1735445, 1988962, 2355017, 6361812, 7592562, 7892212 and 4 more]; ENTPD8 [PMID 1735445, 1988962, 2355017, 6361812, 7592562, 7892212 and 4 more]; ESCO1 [PMID 1735445, 1988962, 2355017, 6361812, 7892212, 8132483 and 1 more]; ESCO2 [PMID 1735445, 1988962, 2355017, 6361812, 7892212, 8132483 and 1 more]; GCAT [PMID 1735445, 1988962, 2263504, 2355017, 6361812, 7892212 and 1 more]; GLYAT [PMID 657530, 1735445, 1988962, 2355017, 3707752, 6361812 and 4 more]; HADHB [PMID 1735445, 1988962, 2355017, 6361812, 7649996, 7775433 and 11 more]; HMGCS2 [PMID 1735445, 1988962, 2355017, 6361812, 7892212, 7893153]; HYAL3 [PMID 1735445, 1988962, 2355017, 6361812, 7892212, 8132483 and 1 more]; LPGAT1 [PMID 1735445, 1988962, 2355017, 6361812, 7892212, 8132483 and 1 more]; MBOAT2 [PMID 1735445, 1988962, 2355017, 6361812, 7892212, 8132483 and 1 more]; MBOAT7 [PMID 1735445, 1988962, 2355017, 6361812, 7892212, 8132483 and 1 more]; MCAT [PMID 1735445, 1988962, 2355017, 6361812, 7892212, 12882974]; MCCC1 [PMID 1735445, 1988962, 2355017, 6361812, 7059658, 7892212]; MCCC2 [PMID 1735445, 1988962, 2355017, 6361812, 7059658, 7892212]; NAGS [PMID 1735445, 1988962, 2355017, 6361812, 7126172, 7892212 and 3 more]; OXSM [PMID 1735445, 1988962, 2355017, 6361812, 7892212, 8132483 and 1 more]; PANK1 [PMID 1121274, 1679347, 1735445, 1988962, 2355017, 3194209 and 4 more]; PANK2 [PMID 1121274, 1679347, 1735445, 1988962, 2355017, 3194209 and 4 more]; PANK3 [PMID 1121274, 1679347, 1735445, 1988962, 2355017, 3194209 and 4 more].
SPR catalyses a step that follows the step catalysed by PANK4 [PMID 1121274, 1679347, 1735445, 1988962, 2355017, 3194209 and 4 more]; PNPLA3 [PMID 1735445, 1988962, 2355017, 6361812, 7892212, 8132483 and 1 more]; PTS [PMID 1883349, 3536512, 7563095, 8137809, 8307017, 10531334 and 2 more]; SCD [PMID 1735445, 1988962, 2355017, 6361812, 7892212, 8076640 and 1 more]; SCD5 [PMID 1735445, 1988962, 2355017, 6361812, 7892212, 8076640 and 1 more]; SCP2 [PMID 1735445, 1988962, 2355017, 6361812, 7892212, 10706581]; SDS [PMID 34392, 1735445, 1988962, 2355017, 6151837, 6361812 and 5 more]; SLC25A16 [PMID 1735445, 1988962, 2355017, 6361812, 7892212, 14598172]; SLC33A1 [PMID 1735445, 1988962, 2355017, 6361812, 7892212, 8132483 and 1 more]; SUCLA2 [PMID 1735445, 1988962, 2355017, 6361812, 7892212, 9765291 and 1 more]; SUCLG1 [PMID 1735445, 1988962, 2355017, 6361812, 7892212, 9765291 and 1 more]; SUCLG2 [PMID 1735445, 1988962, 2355017, 6361812, 7892212, 9765291 and 1 more]; TAFAZZIN [PMID 1735445, 1988962, 2355017, 6361812, 7892212, 8132483 and 1 more]; TUBA8 [PMID 1735445, 1988962, 2355017, 6361812, 7892212, 8188708 and 1 more].
SPR catalyses a step that precedes the step catalysed by ACAA1 [PMID 1550553, 1651711, 1679347, 7150615, 8188243, 8687463 and 3 more]; ACAA2 [PMID 1735445, 1988962, 2355017, 6361812, 7649996, 7775433 and 13 more]; ACADM [PMID 1735445, 1988962, 2355017, 2565344, 3035565, 6361812 and 4 more]; ACADS [PMID 1735445, 1988962, 2355017, 2565344, 3035565, 6361812 and 3 more]; ACADVL [PMID 1735445, 1988962, 2355017, 6361812, 7892212, 20195903 and 1 more]; ACAT1 [PMID 676035, 1735445, 1988962, 2355017, 6361812, 7892212]; ACOT2 [PMID 1735445, 1988962, 2355017, 6361812, 7892212, 9153233 and 9 more]; ACOT7 [PMID 1735445, 1988962, 2355017, 6361812, 7892212, 9153233 and 9 more]; ACSL1 [PMID 1735445, 1988962, 2355017, 6361812, 7892212, 9784915 and 3 more]; ACSL3 [PMID 1735445, 1988962, 2355017, 6361812, 7892212, 9784915 and 3 more]; ACSL4 [PMID 1735445, 1988962, 2355017, 6361812, 7892212, 9784915 and 3 more]; ACSL5 [PMID 1735445, 1988962, 2355017, 6361812, 7892212, 9784915 and 3 more]; ACSM1 [PMID 1735445, 1988962, 2355017, 3297476, 6361812, 7892212 and 1 more]; ACSS1 [PMID 1735445, 1988962, 2355017, 4326157, 6361812, 7892212 and 1 more]; ADH1A [PMID 1735445, 1988962, 2355017, 6361812, 7892212]; ADH1B [PMID 1735445, 1988962, 2355017, 6361812, 7892212]; ADH1C [PMID 1735445, 1988962, 2355017, 6361812, 7892212]; ADH4 [PMID 1735445, 1988962, 2355017, 6361812, 7892212]; ADH5 [PMID 1735445, 1988962, 2355017, 6361812, 7892212]; ADH6 [PMID 1735445, 1988962, 2355017, 6361812, 7892212]; ADH7 [PMID 1735445, 1988962, 2355017, 6361812, 7892212]; ALDH6A1 [PMID 1527093, 1735445, 1988962, 2355017, 6361812, 6418146 and 2 more]; BCKDHA [PMID 1429740, 1735445, 1988962, 2355017, 2914958, 6361812 and 1 more]; BCKDHB [PMID 1429740, 1735445, 1988962, 2355017, 2699399, 2914958 and 4 more]; CPT2 [PMID 1528846, 1735445, 1988962, 2355017, 6361812, 7892212 and 1 more].
SPR catalyses a step that precedes the step catalysed by CRAT [PMID 1735445, 1988962, 2355017, 3759988, 6361812, 7892212 and 1 more]; DBT [PMID 1429740, 1735445, 1988962, 2355017, 2914958, 6361812 and 1 more]; DLD [PMID 1429740, 1542694, 1735445, 1988962, 2355017, 2914958 and 4 more]; DLST [PMID 1542694, 1735445, 1988962, 2355017, 6361812, 7892212]; ECHS1 [PMID 1735445, 1988962, 2355017, 6361812, 7892212, 20195903 and 1 more]; ENPP1 [PMID 1121274, 1679347, 1735445, 1988962, 2355017, 3194209 and 4 more]; ENTPD1 [PMID 1735445, 1988962, 2355017, 6361812, 7592562, 7892212]; ENTPD3 [PMID 1735445, 1988962, 2355017, 6361812, 7592562, 7892212]; ENTPD8 [PMID 1735445, 1988962, 2355017, 6361812, 7592562, 7892212]; GCAT [PMID 1735445, 1988962, 2355017, 6361812, 7892212, 10712613]; GLYAT [PMID 657530, 1735445, 1988962, 2355017, 3707752, 6361812 and 4 more]; GMPS [PMID 1735445, 1988962, 2355017, 4073493, 6361812, 7892212]; HADH [PMID 1735445, 1988962, 2355017, 6361812, 7892212, 20195903 and 1 more]; HADHB [PMID 1735445, 1988962, 2355017, 6361812, 7649996, 7775433 and 13 more]; MCAT [PMID 1735445, 1988962, 2355017, 6361812, 7892212, 12882974]; MCCC1 [PMID 1735445, 1988962, 2355017, 6361812, 7059658, 7892212]; MCCC2 [PMID 1735445, 1988962, 2355017, 6361812, 7059658, 7892212]; MLYCD [PMID 1735445, 1988962, 2355017, 6361812, 7892212, 12123667 and 1 more]; NAGS [PMID 1735445, 1988962, 2355017, 6361812, 7126172, 7892212 and 3 more]; OGDH [PMID 1542694, 1735445, 1988962, 2355017, 3298976, 4074362 and 3 more]; OGDHL [PMID 3298976, 4074362, 10727395]; PAH [PMID 1883349, 8889590, 9450897, 9642259, 10727395, 21555948]; PANK1 [PMID 1121274, 1679347, 1735445, 1988962, 2355017, 3194209 and 4 more]; PANK2 [PMID 1121274, 1679347, 1735445, 1988962, 2355017, 3194209 and 4 more]; PANK3 [PMID 1121274, 1679347, 1735445, 1988962, 2355017, 3194209 and 4 more].
SPR catalyses a step that precedes the step catalysed by PANK4 [PMID 1121274, 1679347, 1735445, 1988962, 2355017, 3194209 and 4 more]; PDHA1 [PMID 1735445, 1988962, 2355017, 6361812, 7317032, 7892212 and 3 more]; PDHA2 [PMID 1735445, 1988962, 2355017, 6361812, 7317032, 7892212 and 3 more]; PDHB [PMID 1735445, 1988962, 2355017, 6361812, 7317032, 7892212 and 3 more]; PDHX [PMID 1542694, 1735445, 1988962, 2355017, 6361812, 7892212 and 2 more]; SCD [PMID 1735445, 1988962, 2355017, 6361812, 7892212, 8076640 and 1 more]; SCD5 [PMID 1735445, 1988962, 2355017, 6361812, 7892212, 8076640 and 1 more]; SCP2 [PMID 1735445, 1988962, 2355017, 6361812, 7892212, 10706581]; SLC25A16 [PMID 1735445, 1988962, 2355017, 6361812, 7892212, 14598172]; SLC25A20 [PMID 1735445, 1988962, 2355017, 6361812, 7892212, 14598172]; SUCLA2 [PMID 1735445, 1988962, 2355017, 6361812, 7892212, 9765291 and 1 more]; SUCLG1 [PMID 1735445, 1988962, 2355017, 6361812, 7892212, 9765291 and 1 more]; SUCLG2 [PMID 1735445, 1988962, 2355017, 6361812, 7892212, 9765291 and 1 more]; TMEM91 [PMID 10727395]; TPH1 [PMID 1883349, 10727395, 10872454, 12379098, 12511643]; TPH2 [PMID 1883349, 10727395, 10872454, 12379098, 12511643].
SPR controls consumption of (R)-carnitine [PMID 1735445, 1988962, 2355017, 6361812, 7892212]; (S)-3-hydroxytetradecanoyl-CoA [PMID 1550553, 1651711, 7150615, 8188243, 8687463, 9553139 and 2 more]; coenzyme A(4-) [PMID 1735445, 1988962, 2355017, 6361812, 7892212]; dyspropterin [PMID 1883349, 10727395, 14729142]; malonyl-CoA(5-) [PMID 1735445, 1988962, 2355017, 6361812, 7892212].
SPR controls production of (R)-carnitine [PMID 1735445, 1988962, 2355017, 6361812, 7892212]; 3-oxotetradecanoyl-CoA [PMID 1550553, 1651711, 7150615, 8188243, 8687463, 9553139 and 2 more]; 5,6,7,8-tetrahydrobiopterin [PMID 1883349, 10727395, 14729142]; coenzyme A(4-) [PMID 1735445, 1988962, 2355017, 6361812, 7892212]; malonyl-CoA(5-) [PMID 1735445, 1988962, 2355017, 6361812, 7892212].